Data on one enzyme class from the literature (BRENDA) (part 8 of 14)

KM (continued):
- 0.018 mM for menadione (single nucleotide polymorphism V88I mutation); Homo sapiens [Bains 2009]
- 0.018 mM for menadione (wild-type, pH 7.4, 25°C); Homo sapiens [Hartmanova 2013]
- 0.018 mM for menadione (wild-type, pH 7.4, 37°C); Homo sapiens [Hartmanova 2013]
- 0.0199 mM for menadione (pH 7.4, 37°C); Sus scrofa [Tang 2012]
- 0.02 mM for acenaphthenequinone (pH 6.0); Canis lupus familiaris [Endo 2007]
- 0.02 mM for hexaphenone (pH 6.0, 25°C, recombinant enzyme); Sus scrofa [Shimada 2003]
- 0.0207 mM for 3-glutathionyl-propanal (pH 8.4, 25°C); Homo sapiens [Rotondo 2016]
- 0.021 mM for hexanophenone (pH 6.0, recombinant enzyme); Sus scrofa [Usami 2003]
- 0.021 mM for NADP+ (pH 7.5, 37°C); Methanobacterium palustre [Bleicher 1991]
- 0.0218 mM for NADPH (at 100 mM sodium phosphate buffer, pH 6.5, 0.065 mM NADPH, 25°C); Cricetulus griseus [Miura 2009a]
- 0.0225 mM for isatin (residues 142-143, 230, 236-244, 270 of CBR3 exchanged to the corresponding amino acids of CBR1); Homo sapiens [El-Hawari 2009]
- 0.0229 mM for menadione (pH 7.4, 37°C, recombinant isozyme CBR M244); Homo sapiens [Lakhman 2005]
- 0.0238 mM for 3-glutathionyl-hexanal (pH 8.4, 25°C); Homo sapiens [Rotondo 2016]
- 0.024 mM for menadione (wild-type); Homo sapiens [Bains 2009]
- 0.0246 mM for menadione (pH 7.4, 37°C, recombinant isozyme CBR V244); Homo sapiens [Lakhman 2005]
- 0.025 mM for menadione (pH 7.4, 37°C, recombinant enzyme); Homo sapiens [Doorn 2004]
- 0.025 mM for NADPH (pH 7.5, 37°C); Methanobacterium palustre [Bleicher 1991]
- 0.028 mM for heptanophenone (pH 6.0, recombinant enzyme); Sus scrofa [Usami 2003]
- 0.028 mM for NADPH (pH 6.0, 25°C); Kluyveromyces marxianus [Akita 2015]
- 0.028 mM for S-1-phenyl-1-butanol (pH 7.4); Canis lupus familiaris [Endo 2007]
- 0.028 mM for S-nitrosoglutathione (wild-type, pH 7.4, temperature not specified in the publication); Homo sapiens [Staab 2011]
- 0.029 mM for n-butyrophenone (pH 6.0); Canis lupus familiaris [Endo 2007]
- 0.03 mM for isatin (pH 6.0, recombinant enzyme); Sus scrofa [Usami 2003]
- 0.03 mM for menadione; Homo sapiens [Bohren 1994]
- 0.03 mM for prostaglandin E2 (pH 6.5, 25°C); Gallus gallus [Fukuda 2015]
- 0.031 mM for Benzalacetone (cofactor NADPH); Cavia porcellus [Nakayama 1982]
- 0.031 mM for nonanophenone (pH 6.0, recombinant enzyme); Sus scrofa [Usami 2003]
- 0.0315 mM for isatin (residues 142-143, 230, 236-244 of CBR3 exchanged to the corresponding amino acids of CBR1); Homo sapiens [El-Hawari 2009]
- 0.032 mM for 1,4-Naphthoquinone (after treatment with S-nitrosoglutathione, pH 7.4, 25°C); Homo sapiens [Hartmanova 2013]
- 0.032 mM for 1,4-Naphthoquinone (enzyme modified by S-nitrosoglutathione, pH 7.4, 37°C); Homo sapiens [Hartmanova 2013]
- 0.032 mM for 9,10-phenanthrenequinone (wild-type, pH 7.4, 25°C); Homo sapiens [Hartmanova 2013]
- 0.032 mM for 9,10-phenanthrenequinone (wild-type, pH 7.4, 37°C); Homo sapiens [Hartmanova 2013]
- 0.0327 mM for isatin (residues 230, 236-244, 270 of CBR3 exchanged to the corresponding amino acids of CBR1); Homo sapiens [El-Hawari 2009]
- 0.033 mM for 3-glutathionyl-4-hydroxynonanal (pH 8.4, 37°C); Homo sapiens [Moschini 2015]
- 0.034 mM for NADPH (pH 6.0, 25°C); Kluyveromyces marxianus [Akita 2015]
- 0.034 mM for oracin (enzyme modified by S-nitrosoglutathione, pH 7.4, 37°C); Homo sapiens [Hartmanova 2013]
- 0.0354 mM for 9,10-phenanthrenequinone (wild-type CBR1); Homo sapiens [El-Hawari 2009]
- 0.0354 mM for 9,10-phenanthrenequinone (wild-type, pH 7.4, temperature not specified in the publication); Homo sapiens [Staab 2011]
- 0.036 mM for 16-ketoestrone (pH 7.4); Canis lupus familiaris [Endo 2007]
- 0.037 mM for hexanophenone (pH 6.0, 37°C); Sus scrofa [Imamura 2007]
- 0.038 mM for NADPH (pH 6.5, 25°C); Homo sapiens [Miura 2008]
- 0.039 mM for acetaldehyde (cofactor NADPH); Cavia porcellus [Nakayama 1982]
- 0.0393 mM for 9,10-phenanthrenequinone (residues 142-143, 230, 236-244 of CBR3 exchanged to the corresponding amino acids of CBR1); Homo sapiens [El-Hawari 2009]
- 0.04 mM for 1-phenyl-1,2-propanedione (pH 6.0, recombinant enzyme); Sus scrofa [Usami 2003]
- 0.04 mM for isatin (pH 6.5, 25°C); Gallus gallus [Fukuda 2015]
- 0.04 mM for menadione (pH 6.5, 25°C); Gallus gallus [Fukuda 2015]
- 0.04 mM for testosterone (pH 6.5, 25°C); Gallus gallus [Fukuda 2015]
- 0.041 mM for doxorubicin (isoform Cbr3, at pH 7.0 and 37°C); Mus musculus [Breysse 2020]
- 0.042 mM for menadione (wild-type, 37°C, pH 7.4); Homo sapiens [Gonzalez-Covarrubias 2007]
- 0.043 mM for 4-benzoylpyridine (at 100 mM sodium phosphate buffer, pH 6.5, 0.065 mM NADPH, 25°C); Cricetulus griseus [Miura 2009a]
- 0.043 mM for daunorubicin (enzyme modified by S-nitrosoglutathione, pH 7.4, 37°C); Homo sapiens [Hartmanova 2013]
- 0.043 mM for menadione (pH 6.5, 25°C); Homo sapiens [Miura 2008]
- 0.044 mM for 4-hexanoylpyridine (pH 6.0); Canis lupus familiaris [Endo 2007]
- 0.045 mM for menadione (single nucleotide polymorphism P131S mutation); Homo sapiens [Bains 2009]
- 0.045-0.06 mM for menadione (Km depending on enzyme form); Homo sapiens [Wermuth 1981]
- 0.047 mM for isatin (pH 7.4); Canis lupus familiaris [Endo 2007]
- 0.0471 mM for isatin (residues 230, 236-244 of CBR3 exchanged to the corresponding amino acids of CBR1); Homo sapiens [El-Hawari 2009]
- 0.048 mM for valerophenone (pH 6.0, 37°C); Sus scrofa [Imamura 2007]
- 0.05 mM for 5alpha-androstan-17beta-ol-3-one (form CR2); Homo sapiens [Bohren 1994]
- 0.05 mM for acetone (pH 6.5, 25°C); Gallus gallus [Fukuda 2015]
- 0.05 mM for valerophenone (pH 6.0, 25°C, recombinant enzyme); Sus scrofa [Shimada 2003]
- 0.05-0.07 mM for menadione (Km depending on enzyme form); Homo sapiens [Inazu 1992]
- 0.051 mM for daunorubicin (single nucleotide polymorphism V88I mutation); Homo sapiens [Bains 2009]
- 0.051 mM for daunorubicin (wild-type); Homo sapiens [Bains 2009]
- 0.052 mM for valerophenone (pH 6.0, recombinant enzyme); Sus scrofa [Usami 2003]
- 0.0539 mM for NADPH (at pH 6.5 and 30°C); Bacillus subtilis [Luo 2019]
- 0.055 mM for isatin (residues 97-98, 230, 236-244 of CBR3 exchanged to the corresponding amino acids of CBR1); Homo sapiens [El-Hawari 2009]
- 0.055 mM for menadione (mutant V88I, 37°C, pH 7.4); Homo sapiens [Gonzalez-Covarrubias 2007]
- 0.0564 mM for 9,10-phenanthrenequinone (residues 230, 236244 of CBR3 exchanged to the corresponding amino acids of CBR1); Homo sapiens [El-Hawari 2009]
- 0.057 mM for methyl-1,4-benzoquinone (cofactor NADH); Cavia porcellus [Nakayama 1982]
- 0.06 mM for 2,3-Hexanedione (after treatment with S-nitrosoglutathione, pH 7.4, 25°C); Homo sapiens [Hartmanova 2013]
- 0.06 mM for 2,3-Hexanedione (enzyme modified by S-nitrosoglutathione, pH 7.4, 37°C); Homo sapiens [Hartmanova 2013]
- 0.061 mM for menadione (pH 6.0); Canis lupus familiaris [Endo 2007]
- 0.0612 mM for NADPH (pH 7.0, 25°C); Gluconobacter oxydans [Schweiger 2010]
- 0.062 mM for NADH (pH 6.5, 30°C, recombinant mutant S1M4); Starmerella magnoliae [Morikawa 2005]
- 0.064 mM for isatin (pH 6.0); Canis lupus familiaris [Endo 2007]
- 0.067 mM for daunorubicin (wild-type, pH 7.4, 37°C); Homo sapiens [Hartmanova 2013]
- 0.07 mM for 1,2-naphthoquinone (wild-type, pH 7.4, 25°C); Homo sapiens [Hartmanova 2013]
- 0.07 mM for 1,2-naphthoquinone (wild-type, pH 7.4, 37°C); Homo sapiens [Hartmanova 2013]
- 0.074 mM for NADPH (isoform Cbr3, at pH 7.0 and 37°C); Mus musculus [Breysse 2020]
- 0.075 mM for NADPH (pH 7.0, 25°C); Gluconobacter oxydans [Schweiger 2010]
- 0.076 mM for menadione (pH 7.4, 37°C); Gallus gallus [Tang 2012]
- 0.078 mM for 9,10-phenanthrenequinone (wild-type CBR3 and mutant V244M. Residues 236-244, 262-277, 236-244/262-277 or 230 of CBR3 exchanged to the corresponding amino acids of CBR1); Homo sapiens [El-Hawari 2009]
- 0.078 mM for heptanophenone (pH 6.0, 37°C); Sus scrofa [Imamura 2007]
- 0.078 mM for isatin (at 100 mM sodium phosphate buffer, pH 6.5, 0.065 mM NADPH, 25°C); Cricetulus griseus [Miura 2009a]
- 0.083 mM for Adrenochrome (pH 6.0, 37°C); Sus scrofa [Oginuma 2005]
- 0.084 mM for butyrophenone (pH 6.0, 37°C); Sus scrofa [Imamura 2007]
- 0.085 mM for NADPH (pH 7.4, 37°C, recombinant isozyme CBR M244); Homo sapiens [Lakhman 2005]
- 0.0852 mM for daunorubicin (pH 7.4, 37°C); Homo sapiens [Carlquist 2008]
- 0.086 mM for 16-ketoestrone (pH 6.0, recombinant enzyme); Sus scrofa [Usami 2003]
- 0.086 mM for all-trans-retinol (pH 7.4); Canis lupus familiaris [Endo 2007]
- 0.087 mM for 9-cis-retinal (pH 7.4); Canis lupus familiaris [Endo 2007]
- 0.089 mM for daunorubicin (single nucleotide polymorphism P131S mutation); Homo sapiens [Bains 2009]
- 0.09 mM for 1,4-Naphthoquinone (pH 6.0, 25°C, recombinant enzyme); Sus scrofa [Shimada 2003]
- 0.09 mM for 4-hexanoylpyridine (pH 6.0, recombinant enzyme); Sus scrofa [Usami 2003]
- 0.09 mM for pyridin-4-yl hexanoate (pH 6.0, 25°C, recombinant enzyme); Sus scrofa [Shimada 2003]
- 0.0905 mM for NADPH (pH 7.4, 37°C, recombinant isozyme CBR V244); Homo sapiens [Lakhman 2005]
- 0.091 mM for acetone (cofactor NADPH); Cavia porcellus [Nakayama 1982]
- 0.096 mM for oracin (wild-type, pH 7.4, 37°C); Homo sapiens [Hartmanova 2013]
- 0.099 mM for 16-ketoestrone (pH 6.0); Canis lupus familiaris [Endo 2007]
- 0.099 mM for NADPH (isoform Cbr1, at pH 7.0 and 37°C); Mus musculus [Breysse 2020]
- 0.1 mM for 5alpha-androstan-17beta-ol-3-one; Homo sapiens [Bohren 1994]
- 0.1 mM for prostaglandin E2; Homo sapiens [Bohren 1994]
- 0.104 mM for daunorubicin (mutant D218V, pH 7.4, 37°C); Canis lupus familiaris [Ferguson 2015]
- 0.105 mM for 1-(3-methyl-4-oxidoquinoxalin-2-yl)ethanone (pH 7.4, 37°C); Gallus gallus [Tang 2012]
- 0.116 mM for 1-(3-methyl-4-oxidoquinoxalin-2-yl)ethanone (pH 7.4, 37°C); Sus scrofa [Tang 2012]
- 0.116 mM for NADPH (pH 6.0, 50°C); Aeropyrum pernix [Fukuda 2016]
- 0.117 mM for 1,2-naphthoquinone (after treatment with S-nitrosoglutathione, pH 7.4, 25°C); Homo sapiens [Hartmanova 2013]
- 0.117 mM for 1,2-naphthoquinone (enzyme modified by S-nitrosoglutathione, pH 7.4, 37°C); Homo sapiens [Hartmanova 2013]
- 0.118 mM for menadione (mutant D218V, pH 7.4, 37°C); Canis lupus familiaris [Ferguson 2015]
- 0.12 mM for 4-nitrobenzaldehyde (at 100 mM sodium phosphate buffer, pH 6.5, 0.065 mM NADPH, 25°C); Cricetulus griseus [Miura 2009a]
- 0.12 mM for crotonaldehyde (cofactor NADPH); Cavia porcellus [Nakayama 1982]
- 0.13 mM for 4-nitrobenzaldehyde (pH 6.5, 25°C); Homo sapiens [Miura 2008]
- 0.13 mM for benzil (pH 6.0, recombinant enzyme); Sus scrofa [Usami 2003]
- 0.13 mM for daunorubicin (enzyme form CR8); Homo sapiens [Wermuth 1981]
- 0.13 mM for doxorubicin (isoform Cbr1, at pH 7.0 and 37°C); Mus musculus [Breysse 2020]
- 0.13 mM for pyridine 3-aldehyde (cosubstrate NADH); Cavia porcellus [Nakayama 1982]
- 0.132 mM for doxorubicin (in stomach); Homo sapiens [Kassner 2008]
- 0.134 mM for doxorubicin (in kidney); Homo sapiens [Kassner 2008]
- 0.14 mM for daunorubicin (mutant V88I, 37°C, pH 7.4); Homo sapiens [Gonzalez-Covarrubias 2007]
- 0.14 mM for doxorubicin (in colon); Homo sapiens [Kassner 2008]
- 0.14-0.21 mM for Prostaglandin B2 (Km depending on enzyme form); Homo sapiens [Inazu 1992]
- 0.15 mM for 5alpha-androstane-3,17-dione (form CR2); Homo sapiens [Inazu 1992]
- 0.156 mM for 1-(3-methyl-1,4-dioxidoquinoxalin-2-yl)ethanone (pH 7.4, 37°C); Gallus gallus [Tang 2012]
- 0.159 mM for 2,3-Hexanedione (wild-type, pH 7.4, 25°C); Homo sapiens [Hartmanova 2013]
- 0.159 mM for 2,3-Hexanedione (wild-type, pH 7.4, 37°C); Homo sapiens [Hartmanova 2013]
- 0.16 mM for 1,4-benzoquinone (pH 6.0, 25°C, recombinant enzyme); Sus scrofa [Shimada 2003]
- 0.16 mM for NADH (pH 6.5, 30°C, recombinant mutant S1M1); Starmerella magnoliae [Morikawa 2005]
- 0.16 mM for prostaglandin E2; Sus scrofa [Schieber 1992]
- 0.163 mM for doxorubicin (in liver); Homo sapiens [Kassner 2008]
- 0.167 mM for doxorubicin (purified enzyme); Homo sapiens [Kassner 2008]
- 0.17 mM for n-butyrophenone (pH 6.0, 25°C, recombinant enzyme); Sus scrofa [Shimada 2003]
- 0.17 mM for n-butyrophenone (pH 6.0, recombinant enzyme); Sus scrofa [Usami 2003]
- 0.173 mM for daunorubicin (wild-type, 37°C, pH 7.4); Homo sapiens [Gonzalez-Covarrubias 2007]
- 0.176 mM for p-toluquinone (pH 6.0, 50°C); Aeropyrum pernix [Fukuda 2016]
- 0.18 mM for menadione; Oryctolagus cuniculus [Imamura 1999]
- 0.18 mM for p-toluquinone (pH 6.5, 25°C); Gallus gallus [Fukuda 2015]
- 0.188 mM for daunorubicin (wild-type, pH 7.4, 37°C); Canis lupus familiaris [Ferguson 2015]
- 0.2 mM for 4-nitrobenzaldehyde (pH 6.0, 25°C, recombinant enzyme); Sus scrofa [Shimada 2003]
- 0.22 mM for 2,3-heptanedione (pH 6.0); Canis lupus familiaris [Endo 2007]
- 0.231 mM for doxorubicin (in lung); Homo sapiens [Kassner 2008]
- 0.239 mM for doxorubicin (in heart); Homo sapiens [Kassner 2008]
- 0.24 mM for 4-benzoylpyridine (cofactor NADPH); Cavia porcellus [Nakayama 1982]
- 0.24 mM for prostaglandin E2 (form CR2); Homo sapiens [Inazu 1992]
- 0.244 mM for doxorubicin (in skeletal muscle); Homo sapiens [Kassner 2008]
- 0.247 mM for NADPH (wild-type, 37°C, pH 7.4); Homo sapiens [Gonzalez-Covarrubias 2007]
- 0.249 mM for propiophenone (pH 6.0, 37°C); Sus scrofa [Imamura 2007]
- 0.25 mM for 4-benzoylpyridine (wild-type, pH 7.4, 25°C); Homo sapiens [Hartmanova 2013]
- 0.25 mM for 4-benzoylpyridine (wild-type, pH 7.4, 37°C); Homo sapiens [Hartmanova 2013]
- 0.287 mM for doxorubicin (wild-type); Homo sapiens [Bains 2009]
- 0.29 mM for 4-benzoylpyridine (pH 6.0, 25°C, recombinant enzyme); Sus scrofa [Shimada 2003]
- 0.29 mM for 4-benzoylpyridine (pH 6.0, recombinant enzyme); Sus scrofa [Usami 2003]
- 0.29 mM for menadione (pH 6.0, 25°C, recombinant enzyme); Sus scrofa [Shimada 2003]
- 0.29 mM for menadione (pH 6.0, recombinant enzyme); Sus scrofa [Usami 2003]
- 0.3 mM for 2,2,2-trifluoroacetophenone (pH 9.0, 70°C, recombinant enzyme); Thermotoga maritima [Ma 2013]
- 0.3 mM for 4-benzoylpyridine (pH 6.5, 25°C); Homo sapiens [Miura 2008]
- 0.3 mM for benzoylpyridine; Homo sapiens [Bohren 1994]
- 0.3 mM for daunorubicin; Homo sapiens [Bohren 1994]
- 0.3 mM for NADH (at 100 mM sodium phosphate buffer, pH 6.5, 0.065 mM NADPH, 25°C); Cricetulus griseus [Miura 2009a]
- 0.309 mM for prostaglandin E2 (wild-type, 37°C, pH 7.4); Homo sapiens [Gonzalez-Covarrubias 2007]
- 0.31 mM for menadione; Sus scrofa [Schieber 1992]
- 0.31-0.45 mM for 4-benzoylpyridine (Km depending on enzyme form); Homo sapiens [Inazu 1992]
- 0.319 mM for ethyl 2-oxo-4-phenylbutanoate (pH 7.0, 30°C); Pichia kudriavzevii [Li 2010]
- 0.32 mM for menadione; Oryctolagus cuniculus [Imamura 2000]
- 0.32 mM for prostaglandin E2 (mutant V88I, 37°C, pH 7.4); Homo sapiens [Gonzalez-Covarrubias 2007]
- 0.325 mM for doxorubicin (single nucleotide polymorphism P131S mutation); Homo sapiens [Bains 2009]
- 0.329 mM for glutathione-4-oxonon-2-enal (pH 7.4, 37°C, recombinant enzyme); Homo sapiens [Doorn 2004]
- 0.33 mM for 3-benzoylpyridine; Oryctolagus cuniculus [Imamura 1999]
- 0.33 mM for Benzalacetone (cofactor NADH); Cavia porcellus [Nakayama 1982]
- 0.335 mM for doxorubicin (single nucleotide polymorphism V88I mutation); Homo sapiens [Bains 2009]
- 0.338 mM for 4-nitrobenzaldehyde (at 100 mM sodium phosphate buffer, pH 6.5, 0.065 mM NADPH, 25°C); Cricetulus griseus [Miura 2009a]
- 0.343 mM for NADPH (mutant V88I, 37°C, pH 7.4); Homo sapiens [Gonzalez-Covarrubias 2007]
- 0.345 mM for 4-oxonon-2-enal (pH 7.4, 37°C, recombinant enzyme); Homo sapiens [Doorn 2004]
- 0.354 mM for 4-nitrobenzaldehyde (at 100 mM sodium phosphate buffer, pH 6.5, 0.065 mM NADPH, 25°C); Cricetulus griseus [Miura 2009a]
- 0.38-0.65 mM for 4-formylbenzoic acid (Km depending on enzyme form); Homo sapiens [Inazu 1992]
- 0.386 mM for 4-benzoylpyridine (at 100 mM sodium phosphate buffer, pH 6.5, 0.065 mM NADPH, 25°C); Cricetulus griseus [Miura 2009a]
- 0.4 mM for 4-benzoylpyridine (pH 6.0); Canis lupus familiaris [Endo 2007]
- 0.4 mM for propanone (pH 7.5, 37°C); Methanobacterium palustre [Bleicher 1991]
- 0.43 mM for methyl glyoxal (pH 6.0, 25°C); Kluyveromyces marxianus [Akita 2015]
- 0.43 mM for NADH (at 100 mM sodium phosphate buffer, pH 6.5, 0.065 mM NADPH, 25°C); Cricetulus griseus [Miura 2009a]
- 0.435 mM for 4-benzoylpyridine (at 100 mM sodium phosphate buffer, pH 6.5, 0.065 mM NADPH, 25°C); Cricetulus griseus [Miura 2009a]
- 0.44 mM for 4-nitrobenzaldehyde (pH 6.5, 25°C); Gallus gallus [Fukuda 2015]
- 0.45 mM for 4-nitrobenzaldehyde; Sus scrofa [Schieber 1992]
- 0.45 mM for prostaglandin E1 (enzyme form CR8); Homo sapiens [Wermuth 1981]
- 0.469 mM for 1-(3-methyl-1,4-dioxidoquinoxalin-2-yl)ethanone (pH 7.4, 37°C); Sus scrofa [Tang 2012]
- 0.47 mM for 2,3-hexandione (pH 6.0, recombinant enzyme); Sus scrofa [Usami 2003]
- 0.49-2 mM for pyridine-4-carboxaldehyde (Km depending on enzyme form); Homo sapiens [Inazu 1992]
- 0.5 mM for Pyridine-4-aldehyde (cofactor NADH); Cavia porcellus [Nakayama 1982]
- 0.52 mM for loxoprofen (pH 6.5, 30°C); Oryctolagus cuniculus [Imamura 2003]
- 0.527 mM for menadione (wild-type, pH 7.4, 37°C); Canis lupus familiaris [Ferguson 2015]
- 0.54 mM for 1,4-Naphthoquinone; Oryctolagus cuniculus [Imamura 2000]
- 0.57 mM for 2-methyl-1,4-benzoquinone; Oryctolagus cuniculus [Imamura 2000]
- 0.59 mM for 2-hydroxyacetophenone (wild-type, NADPH as cofactor); Candida parapsilosis [Zhang 2009b]
- 0.59 mM for 2-hydroxyacetophenone (wild-type, with NADPH as cofactor, at 35°C in 100 mM acetate buffer (pH 5.0)); Candida parapsilosis [Zhang 2008b]
- 0.59 mM for 4-Nitroacetophenone; Oryctolagus cuniculus [Imamura 1999]
- 0.59 mM for NADPH (wild-type, pH 7.5, 35°C); Candida parapsilosis [Zhang 2008a]
- 0.62 mM for 2,3-Hexanedione (pH 6.0); Canis lupus familiaris [Endo 2007]
- 0.63 mM for 2-hydroxyacetophenone (mutant DELTA31, with NADPH as cofactor, at 35°C in 100 mM acetate buffer (pH 5.0)); Candida parapsilosis [Zhang 2008b]
- 0.63 mM for 3-benzoylpyridine; Oryctolagus cuniculus [Imamura 1999]
- 0.63 mM for NADPH (deletion mutant lacking 31 N-terminal amino acids, pH 7.5, 35°C); Candida parapsilosis [Zhang 2008a]
- 0.64 mM for 4-nitrobenzaldehyde (recombinant protein purified from E. coli); Sporidiobolus salmonicolor [Kita 1996]
- 0.68 mM for 2-hydroxyacetophenone (mutant S172T, with NADPH as cofactor, at 35°C in 100 mM acetate buffer (pH 5.0)); Candida parapsilosis [Zhang 2008b]
- 0.68 mM for NADPH (mutant S172T, pH 7.5, 35°C); Candida parapsilosis [Zhang 2008a]
- 0.7 mM for ethyl 4-chloro-3-oxobutanoate (pH 6.0, 50°C); Aeropyrum pernix [Fukuda 2016]
- 0.71 mM for 2-hydroxyacetophenone (mutant V270D, with NADPH as cofactor, at 35°C in 100 mM acetate buffer (pH 5.0)); Candida parapsilosis [Zhang 2008b]
- 0.71 mM for NADPH (mutant V270D, pH 7.5, 35°C); Candida parapsilosis [Zhang 2008a]
- 0.76 mM for 2-hydroxyacetophenone (mutant S67D/H68D, NADH as cofactor); Candida parapsilosis [Zhang 2009b]
- 0.76 mM for 2-hydroxyacetophenone (mutant S67D/H68D, with NADH as cofactor, at 35°C in 100 mM acetate buffer (pH 5.0)); Candida parapsilosis [Zhang 2008b]
- 0.76 mM for 3-benzoylpyridine (pH 6.0, 25°C, recombinant enzyme); Sus scrofa [Shimada 2003]
- 0.76 mM for 3-benzoylpyridine (pH 6.0, recombinant enzyme); Sus scrofa [Usami 2003]
- 0.76 mM for NADH (mutant S67D/H68D, pH 7.5, 35°C); Candida parapsilosis [Zhang 2008a]
- 0.8 mM for 2-nitrobenzaldehyde; Homo sapiens [Bohren 1994]
- 0.81 mM for S-nitrosoglutathione (mutant C227S, pH 7.4, temperature not specified in the publication); Homo sapiens [Staab 2011]
- 0.832 mM for S-nitrosoglutathione (mutant Q142M/C143S/P230W/D236A/K238P/D239K/S240A/I241T/R242K/T243S/V244P/H270S, pH 7.4, temperature not specified in the publication); Homo sapiens [Staab 2011]
- 0.89 mM for propiophenone (pH 6.0, 25°C, recombinant enzyme); Sus scrofa [Shimada 2003]
- 0.89 mM for propiophenone (pH 6.0, recombinant enzyme); Sus scrofa [Usami 2003]
- 0.9 mM for Pyridine-4-aldehyde; Oryctolagus cuniculus [Imamura 1999]
- 0.92 mM for acetohexamide (pH 6.5, 30°C); Oryctolagus cuniculus [Imamura 2003]
- 0.93 mM for 2-benzoylpyridine (pH 6.0, 25°C, recombinant enzyme); Sus scrofa [Shimada 2003]
- 1 mM for Phenylglyoxal; Homo sapiens [Bohren 1994]
- 1.09 mM for S-nitrosoglutathione (mutant P230W/D236A/K238P/D239K/S240A/I241T/R242K/T243S/V244PpH 7.4, temperature not specified in the publication); Homo sapiens [Staab 2011]
- 1.1 mM for 4-nitrobenzaldehyde; Homo sapiens [Bohren 1994]
- 1.13 mM for 1,4-benzoquinone; Oryctolagus cuniculus [Imamura 2000]
- 1.2 mM for 4-Nitroacetophenone (pH 6.0, 25°C, recombinant enzyme); Sus scrofa [Shimada 2003]
- 1.22 mM for 2-hydroxyacetophenone (mutant P69D, NADH as cofactor); Candida parapsilosis [Zhang 2009b]
- 1.26 mM for 2-hydroxyacetophenone (mutant S67D, NADH as cofactor); Candida parapsilosis [Zhang 2009b]
- 1.3 mM for t-butyl 6-cyano-(5R)-hydroxy-3-oxohexanoate (at pH 7.0 and 25°C); [Candida] boidinii [Jin 2019]
- 1.3-1.6 mM for 4-nitrobenzaldehyde (Km depending on enzyme form); Homo sapiens [Inazu 1992]
- 1.3-2.5 mM for 4-Nitroacetophenone (Km depending on enzyme form); Homo sapiens [Inazu 1992]
- 1.35 mM for 2-hydroxyacetophenone (mutant H68D, NADH as cofactor); Candida parapsilosis [Zhang 2009b]
- 1.4 mM for Pyridine-4-aldehyde (pH 6.0, 25°C, recombinant enzyme); Sus scrofa [Shimada 2003]
- 1.4 mM for Pyridine-4-aldehyde (pH 6.0, recombinant enzyme); Sus scrofa [Usami 2003]
- 1.4 mM for pyridine-4-carboxaldehyde; Homo sapiens [Bohren 1994]
- 1.42 mM for 2-hydroxyacetophenone (mutant S67D/P69D, NADH as cofactor); Candida parapsilosis [Zhang 2009b]
- 1.44 mM for befunolol (pH 6.5, 30°C); Oryctolagus cuniculus [Imamura 2003]
- 1.46 mM for 2-hydroxyacetophenone (mutant H68D/P69D, NADH as cofactor); Candida parapsilosis [Zhang 2009b]
- 1.51 mM for 2-hydroxyacetophenone (mutant P69D, NADPH as cofactor); Candida parapsilosis [Zhang 2009b]
- 1.54 mM for 2-hydroxyacetophenone (mutant S67D, NADPH as cofactor); Candida parapsilosis [Zhang 2009b]
- 1.55 mM for 2-hydroxyacetophenone (mutant S67D/P69D, NADPH as cofactor); Candida parapsilosis [Zhang 2009b]
- 1.55 mM for 4-acetylpyridine; Oryctolagus cuniculus [Imamura 1999]
- 1.58 mM for 2-hydroxyacetophenone (mutant H68D, NADPH as cofactor); Candida parapsilosis [Zhang 2009b]
- 1.6 mM for isatin (residues 236-244 of CBR3 exchanged to the corresponding amino acids of CBR1); Homo sapiens [El-Hawari 2009]
- 1.6 mM for methyl glyoxal (pH 6.0, 25°C); Kluyveromyces marxianus [Akita 2015]
- 1.6-2 mM for 4-nitrobenzaldehyde (Km depending on enzyme form); Homo sapiens [Wermuth 1981]
- 1.61 mM for 2-hydroxyacetophenone (mutant H68D/P69D, NADPH as cofactor); Candida parapsilosis [Zhang 2009b]
- 1.7 mM for 2-benzoylpyridine; Oryctolagus cuniculus [Imamura 1999]
- 1.8 mM for 2,3-Butanedione; Homo sapiens [Bohren 1994]
- 1.8 mM for Pyridine-3-aldehyde; Oryctolagus cuniculus [Imamura 1999]
- 1.85 mM for ethyl 4-chloroacetoacetate (at pH 7.0 and 37°C); Bacillus cereus [Qin 2019]
- 1.855 mM for ethyl 4-chloroacetoacetate (at pH 6.5 and 30°C); Bacillus subtilis [Luo 2019]
- 10 mM for ketopantoyl lactone; Starmerella magnoliae [Wada 1998]
- 10 mM for methyl 4-chloro-3-oxobutanoate; Starmerella magnoliae [Wada 1998]
- 10.27 mM for 2-hydroxyacetophenone (mutant S67D/H68D, NADPH as cofactor); Candida parapsilosis [Zhang 2009b]
- 10.27 mM for 2-hydroxyacetophenone (mutant S67D/H68D, with NADPH as cofactor, at 35°C in 100 mM acetate buffer (pH 5.0)); Candida parapsilosis [Zhang 2008b]
- 10.27 mM for NADPH (mutant S67D/H68D, pH 7.5, 35°C); Candida parapsilosis [Zhang 2008a]
- 10.8 mM for 2,3-Pentanedione (pH 7.0, 25°C); Gluconobacter oxydans [Schweiger 2010]
- 11.4 mM for Pyridine-3-aldehyde (pH 6.0, 25°C, recombinant enzyme); Sus scrofa [Shimada 2003]
- 14 mM for 2-Pentanone (pH 7.5, 37°C); Methanobacterium palustre [Bleicher 1991]
- 16 mM for acetoin (pH 7.5, 37°C); Methanobacterium palustre [Bleicher 1991]
- 18 mM for 2,3-Butanediol (pH 7.5, 37°C); Methanobacterium palustre [Bleicher 1991]
- 2.2 mM for (R)-2-butanol (pH 7.5, 37°C); Methanobacterium palustre [Bleicher 1991]
- 2.2 mM for methylglyoxal (pH 7.0, 25°C); Gluconobacter oxydans [Schweiger 2010]
- 2.93 mM for S-nitrosoglutathione (mutant D236A/K238P/D239K/S240A/I241T/R242K/T243S/V244P, pH 7.4, temperature not specified in the publication); Homo sapiens [Staab 2011]
- 21 mM for ethyl pyruvate; Starmerella magnoliae [Wada 1998]
- 250 mM for crotonaldehyde (cofactor NADH); Cavia porcellus [Nakayama 1982]
- 3 mM for 2-propanol (pH 7.5, 37°C); Methanobacterium palustre [Bleicher 1991]
- 3 mM for daunorubicin (pH 6.5, 30°C); Oryctolagus cuniculus [Imamura 2003]
- 3 mM for diacetyl (pH 7.5, 37°C); Methanobacterium palustre [Bleicher 1991]
- 3.1 mM for acetone (cofactor NADH); Cavia porcellus [Nakayama 1982]
- 3.3 mM for 4-benzoylpyridine (cofactor NADH); Cavia porcellus [Nakayama 1982]
- 3.5 mM for 2-butanol (pH 7.5, 37°C); Methanobacterium palustre [Bleicher 1991]
- 3.9 mM for 2,3-Pentanedione (pH 6.0); Canis lupus familiaris [Endo 2007]
- 33 mM for 2,3-Pentanedione; Starmerella magnoliae [Wada 1998]
- 39 mM for methyl 2-chloro-3-oxobutanoate; Starmerella magnoliae [Wada 1998]
- 4 mM for isatin (wild-type CBR3 and mutant V244M. Residues 262-277, 236-244/262-277 or 230 of CBR3 exchanged to the corresponding amino acids of CBR1); Homo sapiens [El-Hawari 2009]
- 4-5 mM for Phenylglyoxal (Km depending on enzyme form); Homo sapiens [Wermuth 1981]
- 4.1 mM for ethyl 2-chloro-3-oxobutanoate; Starmerella magnoliae [Wada 1998]
- 4.2 mM for Cyclopentanone (pH 7.5, 37°C); Methanobacterium palustre [Bleicher 1991]
- 4.5 mM for (S)-2-butanol (pH 7.5, 37°C); Methanobacterium palustre [Bleicher 1991]
- 4.5 mM for Cyclopentanol (pH 7.5, 37°C); Methanobacterium palustre [Bleicher 1991]
- 4.5 mM for diacetyl (pH 6.0, recombinant enzyme); Sus scrofa [Usami 2003]
- 4.6 mM for ethyl 4-chloro-3-oxobutanoate; Starmerella magnoliae [Wada 1998]
- 4.8 mM for Phenylglyoxal (pH 7.0, 25°C); Gluconobacter oxydans [Schweiger 2010]
- 4.9 mM for ethyl 2-methylacetoacetate (pH 9.0, 70°C, recombinant enzyme); Thermotoga maritima [Ma 2013]
- 5.1 mM for acetaldehyde (cofactor NADH); Cavia porcellus [Nakayama 1982]
- 5.7 mM for 2,3-Pentanedione (pH 7.0, 25°C); Gluconobacter oxydans [Schweiger 2010]
- 5.85 mM for 4-(methylnitrosamino)-1-(3-pyridyl)-1-butanone (enzyme modified by S-nitrosoglutathione, pH 7.4, 37°C); Homo sapiens [Hartmanova 2013]
- 6 mM for ethyl 2-oxo-4-phenylbutyrate (pH 9.0, 70°C, recombinant enzyme); Thermotoga maritima [Ma 2013]
- 6.5 mM for cyclohexanone (pH 7.5, 37°C); Methanobacterium palustre [Bleicher 1991]
- 61 mM for ethyl 2-oxobutanoate; Starmerella magnoliae [Wada 1998]
- 7.4 mM for diacetyl; Starmerella magnoliae [Wada 1998]
- 7.84 mM for 4-(methylnitrosamino)-1-(3-pyridyl)-1-butanone (wild-type, pH 7.4, 37°C); Homo sapiens [Hartmanova 2013]
- 7.89 mM for 2-hydroxyacetophenone (wild-type, NADH as cofactor); Candida parapsilosis [Zhang 2009b]
- 7.89 mM for 2-hydroxyacetophenone (wild-type, with NADH as cofactor, at 35°C in 100 mM acetate buffer (pH 5.0)); Candida parapsilosis [Zhang 2008b]

Enzyme: EC 1.1.1.184: carbonyl reductase (NADPH).

References:
[Wermuth 1981] Wermuth, B. Purification and properties of an NADPH-dependent carbonyl reductase from human brain. Relationship to prostaglandin 9-ketoreductase and xenobiotic ketone reductase (1981), J. Biol. Chem., 256, 1206-1213.
[Nakayama 1982] Nakayama, T.; Hara, A.; Sawada, H. Purification and characterization of a novel pyrazole-sensitive carbonyl reductase in guinea pig lung (1982), Arch. Biochem. Biophys., 217, 564-573.
[Inazu 1992] Inazu, N.; Ruepp, B.; Wirth, H.; Wermuth, B. Carbonyl reductase from human testis: purification and comparison with carbonyl reductase from human brain and rat testis (1992), Biochim. Biophys. Acta, 1116, 50-56.
[Imamura 1999] Imamura, Y.; Migita, T.; Otagiri, M.; Choshi, T.; Hibino, S. Purification and catalytic properties of a tetrameric carbonyl reductase from rabbit heart (1999), J. Biochem., 125, 41-47.
[Imamura 2000] Imamura, Y.; Migita, T.; Uriu, Y.; Otagiri, M.; Okawara, T. Inhibitory effects of flavonoids on rabbit heart carbonyl reductase (2000), J. Biochem., 127, 653-658.
[Kita 1996] Kita, K.; Matsuzaki, K.; Hashimoto, T.; Yanase, H.; Kato, N.; Chung, M.C.; Kataoka, M.; Shimizu, S. Cloning of the aldehyde reductase gene from a red yeast, Sporobolomyces salmonicolor, and characterization of the gene and its product (1996), Appl. Environ. Microbiol., 62, 2303-2310.
[Bohren 1994] Bohren, K.M.; Wermuth, B.; Harrison, D.; Ringe, D.; Petsko, G.A.; Gabbay, K.H. Expression, crystallization and preliminary crystallographic analysis of human carbonyl reductase (1994), J. Mol. Biol., 244, 659-664.
[Wada 1998] Wada, M.; Kataoka, M.; Kawabata, H.; Yasohara, Y.; Kizaki, N.; Hasegawa, J.; Shimizu, S. Purification and characterization of NADPH-dependent carbonyl reductase, involved in stereoselective reduction of ethyl 4-chloro-3-oxobutanoate, from Candida magnoliae (1998), Biosci. Biotechnol. Biochem., 62, 280-285.
[Schieber 1992] Schieber, A.; Frank, R.W.; Ghisla, S. Purification and properties of prostaglandin 9-ketoreductase from pig and human kidney. Identity with human carbonyl reductase (1992), Eur. J. Biochem., 206, 491-502.
[Doorn 2004] Doorn, J.A.; Maser, E.; Blum, A.; Claffey, D.J.; Petersen, D.R. Human carbonyl reductase catalyzes reduction of 4-oxonon-2-enal (2004), Biochemistry, 43, 13106-13114.
[Usami 2003] Usami, N.; Ishikura, S.; Abe, H.; Nagano, M.; Uebuchi, M.; Kuniyasu, A.; Otagiri, M.; Nakayama, H.; Imamura, Y.; Hara, A. Cloning, expression and tissue distribution of a tetrameric form of pig carbonyl reductase (2003), Chem. Biol. Interact., 143-144, 353-361.
[Imamura 2003] Imamura, Y.; Koga, T.; Shimada, H.; Otagiri, M. Inactivation of rabbit liver carbonyl reductase by phenylglyoxal and 2,3,4-trinitrobenzenesulfonate sodium (2003), J. Enzyme Inhib. Med. Chem., 18, 35-39.
[Shimada 2003] Shimada, H.; Fujiki, S.; Oginuma, M.; Asakawa, M.; Okawara, T.; Kato, K.; Yamamura, S.; Akita, H.; Hara, A.; Imamura, Y. Stereoselective reduction of 4-benzoylpyridine by recombinant pig heart carbonyl reductase (2003), J. Mol. Catal. B, 23, 29-35.
[Morikawa 2005] Morikawa, S.; Nakai, T.; Yasohara, Y.; Nanba, H.; Kizaki, N.; Hasegawa, J. Highly active mutants of carbonyl reductase S1 with inverted coenzyme specificity and production of optically active alcohols (2005), Biosci. Biotechnol. Biochem., 69, 544-552.
[Oginuma 2005] Oginuma, M.; Shimada, H.; Imamura, Y. Involvement of carbonyl reductase in superoxide formation through redox cycling of adrenochrome and 9,10-phenanthrenequinone in pig heart (2005), Chem. Biol. Interact., 155, 148-154.
[Lakhman 2005] Lakhman, S.S.; Ghosh, D.; Blanco, J.G. Functional significance of a natural allelic variant of human carbonyl reductase 3 (CBR3) (2005), Drug Metab. Dispos., 33, 254-257.
[Zhang 2008a] Zhang, R.; Xu, Y.; Sun, Y.; Nie, Y.; Mu, X.; Li, X.; Zhang, X.C.; Rao, Z. Crystallization and preliminary X-ray crystallographic analysis of a carbonyl reductase from Candida parapsilosis (2008), Acta Crystallogr. Sect. F, 64, 252-254.
[Endo 2007] Endo, S.; Matsunaga, T.; Nagano, M.; Abe, H.; Ishikura, S.; Imamura, Y.; Hara, A. Characterization of an oligomeric carbonyl reductase of dog liver: its identity with peroxisomal tetrameric carbonyl reductase (2007), Biol. Pharm. Bull., 30, 1787-1791.
[Carlquist 2008] Carlquist, M.; Frejd, T.; Gorwa-Grauslund, M.F. Flavonoids as inhibitors of human carbonyl reductase 1 (2008), Chem. Biol. Interact., 174, 98-108.
[Gonzalez-Covarrubias 2007] Gonzalez-Covarrubias, V.; Ghosh, D.; Lakhman, S.S.; Pendyala, L.; Blanco, J.G. A functional genetic polymorphism on human carbonyl reductase 1 (CBR1 V88I) impacts on catalytic activity and NADPH binding affinity (2007), Drug Metab. Dispos., 35, 973-980.
[Imamura 2007] Imamura, Y.; Narumi, R.; Shimada, H. Inhibition of carbonyl reductase activity in pig heart by alkyl phenyl ketones (2007), J. Enzyme Inhib. Med. Chem., 22, 105-109.
[Miura 2008] Miura, T.; Nishinaka, T.; Terada, T. Different functions between human monomeric carbonyl reductase 3 and carbonyl reductase 1 (2008), Mol. Cell. Biochem., 315, 113-121.
[Zhang 2009b] Zhang, R.; Xu, Y.; Sun, Y.; Zhang, W.; Xiao, R. Ser67Asp and His68Asp substitutions in candida parapsilosis carbonyl reductase alter the coenzyme specificity and enantioselectivity of ketone reduction (2009), Appl. Environ. Microbiol., 75, 2176-2183.
[Miura 2009a] Miura, T.; Nishinaka, T.; Takama, M.; Murakami, M.; Terada, T. Chinese hamster monomeric carbonyl reductases of the short-chain dehydrogenase/reductase superfamily (2009), Chem. Biol. Interact., 178, 110-116.
[El-Hawari 2009] El-Hawari, Y.; Favia, A.D.; Pilka, E.S.; Kisiela, M.; Oppermann, U.; Martin, H.J.; Maser, E. Analysis of the substrate-binding site of human carbonyl reductases CBR1 and CBR3 by site-directed mutagenesis (2009), Chem. Biol. Interact., 178, 234-241.
[Kassner 2008] Kassner, N.; Huse, K.; Martin, H.J.; Goedtel-Armbrust, U.; Metzger, A.; Meineke, I.; Brockmoeller, J.; Klein, K.; Zanger, U.M.; Maser, E.; Wojnowski, L. Carbonyl reductase 1 is a predominant doxorubicin reductase in the human liver (2008), Drug Metab. Dispos., 36, 2113-2120.
[Bains 2009] Bains, O.S.; Karkling, M.J.; Grigliatti, T.A.; Reid, R.E.; Riggs, K.W. Two nonsynonymous single nucleotide polymorphisms of human carbonyl reductase 1 demonstrate reduced in vitro metabolism of daunorubicin and doxorubicin (2009), Drug Metab. Dispos., 37, 1107-1114.
[Zhang 2008b] Zhang, R.; Zhu, G.; Zhang, W.; Cao, S.; Ou, X.; Li, X.; Bartlam, M.; Xu, Y.; Zhang, X.C.; Rao, Z. Crystal structure of a carbonyl reductase from Candida parapsilosis with anti-Prelog stereospecificity (2008), Protein Sci., 17, 1412-1423.
[Ma 2013] Ma, Y.H.; Lv, D.Q.; Zhou, S.; Lai, D.Y.; Chen, Z.M. Characterization of an aldo-keto reductase from Thermotoga maritima with high thermostability and a broad substrate spectrum (2013), Biotechnol. Lett., 35, 757-762.
[Schweiger 2010] Schweiger, P.; Gross, H.; Deppenmeier, U. Characterization of two aldo-keto reductases from Gluconobacter oxydans 621H capable of regio- and stereoselective alpha-ketocarbonyl reduction (2010), Appl. Microbiol. Biotechnol., 87, 1415-1426.
[Staab 2011] Staab, C.A.; Hartmanova, T.; El-Hawari, Y.; Ebert, B.; Kisiela, M.; Wsol, V.; Martin, H.J.; Maser, E. Studies on reduction of S-nitrosoglutathione by human carbonyl reductases 1 and 3 (2011), Chem. Biol. Interact., 191, 95-103.
[Hartmanova 2013] Hartmanova, T.; Tambor, V.; Len?o, J.; Staab-Weijnitz, C.A.; Maser, E.; Wsol, V. S-nitrosoglutathione covalently modifies cysteine residues of human carbonyl reductase 1 and affects its activity (2013), Chem. Biol. Interact., 202, 136-145.
[Tang 2012] Tang, X.; Mu, P.; Wu, J.; Jiang, J.; Zhang, C.; Zheng, M.; Deng, Y. Carbonyl reduction of mequindox by chicken and porcine cytosol and cloned carbonyl reductase 1 (2012), Drug Metab. Dispos., 40, 788-795.
[Bleicher 1991] Bleicher, K.; Winter, J. Purification and properties of F420- and NADP(+)-dependent alcohol dehydrogenases of Methanogenium liminatans and Methanobacterium palustre, specific for secondary alcohols (1991), Eur. J. Biochem., 200, 43-51.
[Li 2010] Li, N.; Ni, Y.; Sun, Z. Purification and characterization of carbonyl reductase from Candida krusei SW 2026 involved in enantioselective reduction of ethyl 2-oxo-4-phenylbutyrate (2010), J. Mol. Catal. B, 66, 190-197.
[Ferguson 2015] Ferguson, D.C.; Cheng, Q.; Blanco, J.G. Characterization of the canine snthracycline-metabolizing enzyme carbonyl reductase 1 (cbr1) and the functional isoform cbr1 V218 (2015), Drug Metab. Dispos., 43, 922-927.
[Fukuda 2016] Fukuda, Y.; Sakuraba, H.; Araki, T.; Ohshima, T.; Yoneda, K. Catalytic properties and crystal structure of thermostable NAD(P)H-dependent carbonyl reductase from the hyperthermophilic archaeon Aeropyrum pernix K1 (2016), Enzyme Microb. Technol., 91, 17-25.
[Fukuda 2015] Fukuda, Y.; Sone, T.; Sakuraba, H.; Araki, T.; Ohshima, T.; Shibata, T.; Yoneda, K. A novel NAD(P)H-dependent carbonyl reductase specifically expressed in the thyroidectomized chicken fatty liver: catalytic properties and crystal structure (2015), FEBS J., 282, 3918-3928.
[Akita 2015] Akita, H.; Watanabe, M.; Suzuki, T.; Nakashima, N.; Hoshino, T. Molecular cloning and characterization of two YGL039w genes encoding broad specificity NADPH-dependent aldehyde reductases from Kluyveromyces marxianus strain DMB1 (2015), FEMS Microbiol. Lett., 362, pii: fnv116.
[Moschini 2015] Moschini, R.; Peroni, E.; Rotondo, R.; Renzone, G.; Melck, D.; Cappiello, M.; Srebot, M.; Napolitano, E.; Motta, A.; Scaloni, A.; Mura, U.; Del-Corso, A. NADP(+)-dependent dehydrogenase activity of carbonyl reductase on glutathionylhydroxynonanal as a new pathway for hydroxynonenal detoxification (2015), Free Radic. Biol. Med., 83, 66-76.
[Rotondo 2016] Rotondo, R.; Moschini, R.; Renzone, G.; Tuccinardi, T.; Balestri, F.; Cappiello, M.; Scaloni, A.; Mura, U.; Del-Corso, A. Human carbonyl reductase 1 as efficient catalyst for the reduction of glutathionylated aldehydes derived from lipid peroxidation (2016), Free Radic. Biol. Med., 99, 323-332.
[Jin 2019] Jin, Q.; Wu, Z.; Dou, Y.; Yang, Y.; Xia, J.; Jin, Z. A novel carbonyl reductase with anti-Prelog stereospecificity for the production of t-butyl 6-cyano-(3R,5R)-dihydroxyhexanoate (2019), 3 Biotech, 9, 194 .
[Luo 2019] Luo, W.; Du, H.; Bonku, E.; Hou, Y.; Li, L.; Wang, X.; Yang, Z. An alkali-tolerant carbonyl reductase from Bacillus subtilis by gene mining identification and application (2019), Catal. Lett., 149, 2973-2983 .
[Qin 2019] Qin, Y.; Ruan, T.; Hou, H.; Hou, Y.; Yang, Z.; Quan, C. A novel thermal stable carbonyl reductase from Bacillus cereus by gene mining as biocatalyst for beta-carbonyl ester asymmetric reduction reaction (2019), Catal. Lett., 149, 610-618 .
[Breysse 2020] Breysse, D.H.; Boone, R.M.; Long, C.M.; Merrill, M.E.; Schaupp, C.M.; White, C.C.; Kavanagh, T.J.; Schmidt, E.E.; Merrill, G.F. Carbonyl reductase 1 plays a significant role in converting doxorubicin to cardiotoxic doxorubicinol in mouse liver, but the majority of the doxorubicinol-forming activity remains unidentified (2020), Drug Metab. Dispos., 48, 187-197 .